Ortholog: protein KIBRA
KEGG ortholog K16685
Symbol: WWC1

[Pathways]
- Hippo signaling pathway (map04390)
- Hippo signaling pathway - fly (map04391)
- Hippo signaling pathway - multiple species (map04392)
- Cadherin signaling (map04519)

[Genes in model organisms]
- Homo sapiens (human): WWC1
- Mus musculus (house mouse): Wwc1
- Drosophila melanogaster (fruit fly): kibra
- Rattus norvegicus (rat): Wwc1
- Danio rerio (zebrafish): wwc1

[References]
- Rayala SK et al. Essential role of KIBRA in co-activator function of dynein light chain 1 in mammalian cells. J Biol Chem 281:19092-9 (2006) doi:10.1074/jbc.M600021200
